Arabidopsis thaliana: enzymatic reactions outside pathways, EC 1.3

Source: AraCyc

Reactions:
- a 1-alkanal + NADP+ <=> an alk-2-enal + NADPH + H+ (EC 1.3.1.102; RXN-14535)
   enzyme: alkenal/one oxidoreductase, encoded by AOR (AT1G23740); evidence: PMID 21169366. Note: AOR is an alkenal/one oxidoreductase that acts on compounds with unsaturated αβ-carbonyls. The activity of this enzyme with a number of substrates was demonstrated in vitro using a truncated form of the protein that lacked approximately 80 of the first amino acids. This portion of the protein is variable between family members and likely encodes an N-terminal transit peptide for directing AOR to the chloroplast. AOR shows a preference for reducing the double bonds in small carbonyl compounds, especially in αβ-unsaturated ketones [PMID 21169366, 18633119]. AOR likely plays a role in detoxifying reactive carbonyls formed during lipid peroxidation to help protect the photosynthetic process [PMID 21169366]. Although it can act on a number of the short chain carbonyls that might damage biomolecules, such as acetoin and trans-4-hexen-3-one, it does not act on a number of other compounds, such as trans-2-hexenal, which must be detoxified by other enzymes, such as ChlAKR and ChlADR [PMID 21169366]. Arabidopsis possesses an enzyme with some overlapping actvity, AtAER, but, it belongs to a different tree in the medium-chain dehydrogenase / reductase superfamily and it localizes to the cytosol and nucleus [PMID 21169366, 16299173].
   enzyme: 2-alkenal reductase (NADP(+)), encoded by AT1G65560
- H+ + 4,4-dimethyl-5-α-cholesta-8,14-dien-3-β-ol + NADPH => 4,4-dimethyl-5α-cholesta-8-en-3β-ol + NADP+ (EC 1.3.1.70; RXN66-14)
   enzyme: Δ14-sterol reductase, encoded by FK (AT3G52940); evidence: PMID 10859166. Note: The protein encoded by FK was shown by epistatic analysis of various sterol biosynthesis Arabidopsis mutants to be a sterol C-14 reductase involved in the conversion of 4α-methyl-5α-ergosta-8,14,24(28)-trien-3β-ol to 4α-methylfecosterol. Structurally, the Arabidopsis FK protein is highly leucine-rich (16.5%) and almost entirely hydrophobic. Hydropathy plot analysis suggests that FK encodes a membrane protein with eight to nine transmembrane segments and a carboxy-terminal cytosolic tail of about 43 amino acids [PMID 10859166]. Although the enzyme has not been purified, its expression in mutant Δerg24 yeast deficient for sterol C-14 reductase complemented the yeast mutant phenotype [PMID 10859166].
- 15-cis-phytoene + 2 plastoquinone => 9,15,9'-tri-cis-ζ-carotene + 2 plastoquinol (EC 1.3.5.5; RXN-11355)
   enzyme: 15-cis-phytoene desaturase, encoded by AT3G09580
- protochlorophyllide a + NADPH + H+ + hν => chlorophyllide a + NADP+ (EC 1.3.1.33; RXN1F-10)
   enzyme: protochlorophyllide oxidoreductase, encoded by AT4G27440; evidence: PMID 12848821, 11115885, 8624514, 7659751. Note: The NADPH:protochlorophyllide oxidoreductase (POR) catalyzes the photoreduction of protochlorophyllide to chlorophyllide in higher plants. It has been shown that there are two POR's active, POR A which is exclusively expressed in young Arabidopsis plants and is required for greening and POR B which is expressed both in seedlings and adult plants and sustains light-dependent chlorophyll biosynthesis in mature plants [PMID 7659751] [PMID 8624514]. Although a wealth of information has been accumulated on the functions and properties of the light-dependent PORA and PORB enzymes, the only functional information available at the time of this review concern PORC.
   enzyme: protochlorophyllide oxidoreductase, encoded by AT1G03630; evidence: PMID 12848821, 10838072. Note: A cDNA encoding for a novel NADPH-protochlorophyllide oxidoreductase (POR C) has been identified in Arabidopsis thaliana. The POR C protein was expressed in E. coli and its molecular function confirmed. In contrast to POR B which is under the control of the circadian clock POR C expression remained unaffected by the light/dark shift. The three known POR's act differentially under a given light regime and are therefore discussed as adaptive enzymes to the plants light conditions.
   enzyme: protochlorophyllide oxidoreductase, encoded by AT5G54190; evidence: PMID 12848821, 11115885, 8624514, 7659751. Note: The NADPH:protochlorophyllide oxidoreductase (POR) catalyzes the photoreduction of protochlorophyllide to chlorophyllide in higher plants. It has been shown that there are two POR's active, POR A which is exclusively expressed in young plants and is required for greening and POR B which is expressed both in seedlings and adult plants and sustains light-dependent chlorophyll biosynthesis in mature plants [PMID 7659751] [PMID 8624514]. Although a wealth of information has been accumulated on the functions and properties of the light-dependent PORA and PORB enzymes, the only functional information available at the time of this review concern PORC.
- 3-oxochol-4,6-dien-24-oyl-CoA + NADH + H+ => 3-oxochol-4-en-24-oyl-CoA + NAD+ (EC 1.3.1.114; RXN-17402)
   enzyme: 3-dehydro-bile acid Delta(4,6)-reductase, encoded by AT5G39940
- (6E)-8-oxogeranial + NAD(P)H + H+ => (S)-8-oxocitronellyl enol + NAD(P)+ (EC 1.3.1.122; RXN-20745)
   enzyme: (S)-8-oxocitronellyl enol synthase, encoded by AT5G58750
- H+ + 2 dioxygen + (S)-canadine => 2 hydrogen peroxide + berberine (EC 1.3.3.8; TETRAHYDROBERBERINE-OXIDASE-RXN)
   enzyme: tetrahydroberberine oxidase, encoded by AT1G26400, AT2G34810, AT1G34575, AT1G30700, AT1G30710, AT1G30720, AT5G44360, AT4G20860, AT1G30730
- 5α-androstanedione + an oxidized electron acceptor => androstenedione + a reduced electron acceptor (EC 1.3.99.5; RXN-12124)
   enzyme: androstane-3,17-dione 3-oxo-Δ4,5-steroid 5β-reductase, encoded by VEP1 (AT4G24220); evidence: PMID 19166903, 20598327, 11917087. Note: VEP1 is a member of the short-chain dehydrogenase / reductase family of enzymes. A purified recombinant version of the protein can catalyze the stereo-specific reduction of progesterone [PMID 19166903], though this is not expected to be a substrate for the enzyme in vivo in Arabidopsis thaliana col plants. It can also act on several additional Δ-4,5-steroids that have a 3-oxo group, including androst-4-ene-3,17-dione, 21-acetyl cortexone, cortisone and canarigenone [PMID 19166903]. Furthermore, it is active against a number of smaller molecules including cyclohex-2-enone, but-1-en-3-one, and ethyl propenoate. This suggests that an activated carbon-carbon double bond is an important determinant of VEP1 substrate preference and that VPE1 may play a broader role as an enone reductase [PMID 20598327]. To date, the biological substrates of VEP1 are not known, though there is some speculation that VEP1 may participate in the formation of 5β-configured phytoecdysteroids because these compounds have been found in Arabidopsis [PMID 19166903]. Interestingly, mutants with defects in VEP1 expression have abnormal leaf venation patterns [PMID 11917087]. Based on gel filtration assays and native PAGE, VEP1 had an apparent molecular weight of 110 kD, suggesting that it forms a homodimer. However, this has not been confirmed experimentally [PMID 19166903].
- (E)-4-hydroxy-6-(styryl)pyran-2-one + NADPH + H+ => (E)-5,6-dihydro-4-hydroxy-6-(styryl)pyran-2-one + NADP+ (EC 1.3.1; RXN-20965)
   enzyme: enzyme, encoded by AT1G76470, AT2G33590, AT2G33600
- 12-α-hydroxy-3 oxochola-4,6-dienoate + NADH + H+ => 12-α-hydroxy-3 oxochol-4-enoate + NAD+ (EC 1.3.1.114; RXN-19429)
   enzyme: 3-dehydro-bile acid Delta(4,6)-reductase, encoded by AT5G39940
- (E)-caffeoyl-CoA [cytosol] + 2 NADH [cytosol] + 2 oxidized ferredoxin [iron-sulfur] cluster [cytosol] => hydrocaffeoyl-CoA [cytosol] + 2 NAD+ [cytosol] + 2 reduced ferredoxin [iron-sulfur] cluster [cytosol] (EC 1.3.1.108; RXN-16702)
   enzyme: caffeoyl-CoA reductase, encoded by AT1G50940
- H+ + NADPH + (2E)-hexadecenal => NADP+ + hexadecanal (EC 1.3.1.27; 2-HEXADECENAL-REDUCTASE-RXN)
   enzyme: 2-alkenal reductase, encoded by AT5G16970
- 3,8-divinyl protochlorophyllide a + NADPH + H+ => protochlorophyllide a + NADP+ (EC 1.3.1.75; RXN1F-72)
   enzyme: 3,8-divinyl protochlorophyllide 8-vinyl reductase, encoded by DVR (AT5G18660); evidence: PMID 15632054, 15695432. Note: The Arabidopsis thaliana gene DVR was expressed in recombinant E. coli and shown to encode for an enzyme with 3,8-divinyl protochlorophyllide 8-vinyl reductase activity [PMID 15632054]. In the presence of NADPH, almost all the divinyl protochlorophyllide a was converted to monovinyl chlorophyllide a after a 10 min incubation.
- an alk-2-enal + NAD(P)H + H+ => a 1-alkanal + NAD(P)+ (EC 1.3.1.74; RXN-11696)
   enzyme: 2-alkenal reductase [NAD(P)(+)], encoded by AT3G03080, AT1G26320, AT5G38000, AT5G37980, AT5G37940, AT3G59845, AT5G17000, AT5G16980, AT5G37960, AT3G15090, AT5G16990, AT5G16960
   enzyme: 2-alkenal reductase, encoded by AT5G16970
   enzyme: alkenal/one oxidoreductase, encoded by AOR (AT1G23740); evidence: PMID 21169366. Note: AOR is an alkenal/one oxidoreductase that acts on compounds with unsaturated αβ-carbonyls. The activity of this enzyme with a number of substrates was demonstrated in vitro using a truncated form of the protein that lacked approximately 80 of the first amino acids. This portion of the protein is variable between family members and likely encodes an N-terminal transit peptide for directing AOR to the chloroplast. AOR shows a preference for reducing the double bonds in small carbonyl compounds, especially in αβ-unsaturated ketones [PMID 21169366, 18633119]. AOR likely plays a role in detoxifying reactive carbonyls formed during lipid peroxidation to help protect the photosynthetic process [PMID 21169366]. Although it can act on a number of the short chain carbonyls that might damage biomolecules, such as acetoin and trans-4-hexen-3-one, it does not act on a number of other compounds, such as trans-2-hexenal, which must be detoxified by other enzymes, such as ChlAKR and ChlADR [PMID 21169366]. Arabidopsis possesses an enzyme with some overlapping actvity, AtAER, but, it belongs to a different tree in the medium-chain dehydrogenase / reductase superfamily and it localizes to the cytosol and nucleus [PMID 21169366, 16299173].
- L-gulono-1,4-lactone + 4 oxidized c-type cytochrome <=> dehydroascorbate + 4 reduced c-type cytochrome + 4 H+ (EC 1.3.2; RXN4FS-11)
   enzyme: L-gulono-1,4-lactone dehydrogenase, encoded by AT3G47930
- chelerythrine + NAD(P)H => dihydrochelerythrine + NAD(P)+ (EC 1.3.1.107; RXN-15543)
   enzyme: sanguinarine reductase, encoded by AT1G72640, AT4G31530, AT2G37660, AT5G02240
- chelirubine + NAD(P)H => dihydrochelirubine + NAD(P)+ (EC 1.3.1.107; RXN-15514)
   enzyme: sanguinarine reductase, encoded by AT1G72640, AT4G31530, AT2G37660, AT5G02240
- 5α-cholesta-7,24-dien-3β-ol + NADPH + H+ => lathosterol + NADP+ (EC 1.3.1.72; RXN66-321)
   enzyme: Delta(24)-sterol reductase, encoded by DWF1 (AT3G19820)
- protoporphyrinogen IX + 3 dioxygen <=> protoporphyrin IX + 6 H2O (EC 1.3.3.4; RXN-9259)
   enzyme: protoporphyrinogen oxidase, encoded by PPOX (AT4G01690); evidence: PMID 8982084. Note: The Arabidopsis thaliana gene PPOX was heterologously expressed into the hemG E. coli mutant strain lacking the endogenous protoporphyrinogen oxidase enzyme, and was shown to fully complement the mutation [PMID 8982084].
- propanoyl-CoA + dioxygen => acryloyl-CoA + hydrogen peroxide (EC 1.3.3.6; RXN-15977)
   enzyme: propanoyl-CoA oxidase, encoded by G-54994, AT3G51840.1
- 12-α-hydroxy-3 oxochol-4-enoate + NADH + H+ => 3-dehydrodeoxycholate + NAD+ (EC 1.3.1.114; RXN-19428)
   enzyme: 3-dehydro-bile acid Delta(4,6)-reductase, encoded by AT5G39940
- 15-dehydro-prostaglandin E2 + NAD(P)H + H+ => 15-dehydro-13,14-dihydro-prostaglandin E2 + NAD(P)+ (EC 1.3.1.48; 15-OXOPROSTAGLANDIN-13-REDUCTASE-RXN)
   enzyme: 15-oxoprostaglandin 13-reductase, encoded by AT1G49670
- 3-oxochol-4-en-24-oate + NADH + H+ => 3-dehydrolithocholate + NAD+ (EC 1.3.1.114; RXN-21341)
   enzyme: 3-dehydro-bile acid Delta(4,6)-reductase, encoded by AT5G39940
- 3-oxochol-4,6-dienoate + NADH + H+ => 3-oxochol-4-en-24-oate + NAD+ (EC 1.3.1.114; RXN-21340)
   enzyme: 3-dehydro-bile acid Delta(4,6)-reductase, encoded by AT5G39940
- a 3-oxo-Δ4-steroid + NADPH + H+ => a 3-oxo-5-α-steroid + NADP+ (EC 1.3.1.22; 1.3.99.5-RXN)
   enzyme: sterol 5-alpha reductase, encoded by DET2 (AT2G38050); evidence: PMID 12324600, 10398719. Note: The DET2 [PMID 12324600] enzyme plays a role in brassinosteroid biosynthesis [PMID 10398719].
   enzyme: 3-oxo-5alpha-steroid 4-dehydrogenase (NADP(+)), encoded by AT5G16010
- 4-hydroxybutanoyl-CoA + dioxygen => 4-hydroxycrotonyl-CoA + hydrogen peroxide (EC 1.3.3.6; RXN-18383)
   enzyme: 4-hydroxybutanoyl-CoA oxidase, encoded by AT3G51840.1
- L-galactono-1,4-lactone + 4 oxidized c-type cytochrome => dehydroascorbate + 4 reduced c-type cytochrome + 4 H+ (EC 1.3.2.3; RXN-13183)
   enzyme: L-galactono-1,4-lactone dehydrogenase, mitochondrial, encoded by AT3G47930
- a ubiquinone + (S)-dihydroorotate [in] => an ubiquinol + orotate [in] (EC 1.3.5.2; RXN0-6491)
   enzyme: dihydroorotate dehydrogenase, encoded by AT5G23300; evidence: PMID 12372626, 1303803. Note: The cDNA encoding dihydroorotic dehydrogenase has been identified in and partly characterized from Arabidopsis thaliana. The molecular function of oxidizing dihydroorotate to form orotate has been demonstrated by functional complementation of an auxotrophic yeast mutant deficient in this activity [PMID 1303803]. In addition, the purified recombinant protein expressed in E. coli was shown to carry out the oxidation however the endogenous electron acceptor has not yet been established. The characterization of dihydroorotic dehydrogenase in Arabidopsis revealed significant differences to their animal counterpart protein as specific inhibitors working in animals have no effects in the plant enzyme [PMID 12372626].
- (S)-2,3,4,5-tetrahydrodipicolinate + NAD(P)+ <=> (S)-2,3-dihydrodipicolinate + NAD(P)H + H+ (EC 1.3.1.26; DIHYDROPICRED-RXN)
   enzyme: dihydrodipicolinate reductase, encoded by AT2G44040, AT3G59890
- 3-oxocholan-24-oyl-CoA + NAD+ <=> 3-oxochol-4-en-24-oyl-CoA + NADH + H+ (EC 1.3.1.114; RXN-17403)
   enzyme: 3-dehydro-bile acid Delta(4,6)-reductase, encoded by AT5G39940
- a 3-oxo-Δ4-steroid + NADPH + H+ => a 3-oxo-5-β-steroid + NADP+ (EC 1.3.1.3; RXN-23672)
   enzyme: enone reductase, encoded by VEP1 (AT4G24220); evidence: PMID 19166903, 20598327, 11917087. Note: VEP1 is a member of the short-chain dehydrogenase / reductase family of enzymes. A purified recombinant version of the protein can catalyze the stereo-specific reduction of progesterone [PMID 19166903], though this is not expected to be a substrate for the enzyme in vivo in Arabidopsis thaliana col plants. It can also act on several additional Δ-4,5-steroids that have a 3-oxo group, including androst-4-ene-3,17-dione, 21-acetyl cortexone, cortisone and canarigenone [PMID 19166903]. Furthermore, it is active against a number of smaller molecules including cyclohex-2-enone, but-1-en-3-one, and ethyl propenoate. This suggests that an activated carbon-carbon double bond is an important determinant of VEP1 substrate preference and that VPE1 may play a broader role as an enone reductase [PMID 20598327]. To date, the biological substrates of VEP1 are not known, though there is some speculation that VEP1 may participate in the formation of 5β-configured phytoecdysteroids because these compounds have been found in Arabidopsis [PMID 19166903]. Interestingly, mutants with defects in VEP1 expression have abnormal leaf venation patterns [PMID 11917087]. Based on gel filtration assays and native PAGE, VEP1 had an apparent molecular weight of 110 kD, suggesting that it forms a homodimer. However, this has not been confirmed experimentally [PMID 19166903].
- progesterone + NADPH + H+ => 5β-pregnan-3,20 dione + NADP+ (EC 1.3.1.3; RXN-9726)
   enzyme: progesterone 5β-reductase, encoded by VEP1 (AT4G24220); evidence: PMID 19166903, 20598327, 11917087. Note: VEP1 is a member of the short-chain dehydrogenase / reductase family of enzymes. A purified recombinant version of the protein can catalyze the stereo-specific reduction of progesterone [PMID 19166903], though this is not expected to be a substrate for the enzyme in vivo in Arabidopsis thaliana col plants. It can also act on several additional Δ-4,5-steroids that have a 3-oxo group, including androst-4-ene-3,17-dione, 21-acetyl cortexone, cortisone and canarigenone [PMID 19166903]. Furthermore, it is active against a number of smaller molecules including cyclohex-2-enone, but-1-en-3-one, and ethyl propenoate. This suggests that an activated carbon-carbon double bond is an important determinant of VEP1 substrate preference and that VPE1 may play a broader role as an enone reductase [PMID 20598327]. To date, the biological substrates of VEP1 are not known, though there is some speculation that VEP1 may participate in the formation of 5β-configured phytoecdysteroids because these compounds have been found in Arabidopsis [PMID 19166903]. Interestingly, mutants with defects in VEP1 expression have abnormal leaf venation patterns [PMID 11917087]. Based on gel filtration assays and native PAGE, VEP1 had an apparent molecular weight of 110 kD, suggesting that it forms a homodimer. However, this has not been confirmed experimentally [PMID 19166903].
- H+ + 3-methylbutanoyl-CoA + FAD <=> 3-methylcrotonyl-CoA + FADH2 (EC 1.3.99.10; ISOVALERYL-COA-FAD-RXN)
   enzyme: isovaleryl-CoA dehydrogenase, encoded by AT3G45300; located in mitochondrion. Note: In vitro assay with crude recombinant protein extracts indicated that the enzyme also uses isobutyryl-CoA as a substrate, in addition to isovaleryl-CoA. Its relative activity towards isobutyryl-CoA is 20% of that isovaleryl-CoA. The Arabidopsis IVD gene is strongly expressed in seedlings and young plants grown in the absence of sucrose. Sucrose strongly inhibits the gene expression.
- sanguinarine + NAD(P)H => dihydrosanguinarine + NAD(P)+ (EC 1.3.1.107; RXN-9276)
   enzyme: sanguinarine reductase, encoded by AT1G72640, AT4G31530, AT2G37660, AT5G02240
- 2-chloroacrylate + NADPH + H+ => (S)-2-chloropropanoate + NADP+ (EC 1.3.1.103; RXN-14536)
   enzyme: 2-haloacrylate reductase, encoded by AT5G61510
- succinate + an oxidized electron acceptor <=> fumarate + a reduced electron acceptor (EC 1.3.99.1; SUCC-FUM-OXRED-RXN)
   enzyme: succinate dehydrogenase, encoded by SDH3-1 (AT5G09600); evidence: PMID 15604729. Note: This is predicted to encode subunit 3-1 of the mitochondrial complex II that plays a role in the respiratory chain. This subunit may contribute to the succinate dehydrogenase activity of the complex when it is part of it [PMID 15604729]
   enzyme: succinate dehydrogenase, encoded by SDH3-2 (AT4G32210), SDH1-2 (AT2G18450)
- protochlorophyllide a + 2 reduced ferredoxin [iron-sulfur] cluster + 2 ATP + 2 H2O => chlorophyllide a + 2 oxidized ferredoxin [iron-sulfur] cluster + 2 ADP + 2 phosphate (EC 1.3.7.7; RXN-11902)
   enzyme: Protochlorophyllide reductase A, chloroplastic, encoded by AT5G54190; evidence: PMID 12848821, 11115885, 8624514, 7659751. Note: The NADPH:protochlorophyllide oxidoreductase (POR) catalyzes the photoreduction of protochlorophyllide to chlorophyllide in higher plants. It has been shown that there are two POR's active, POR A which is exclusively expressed in young plants and is required for greening and POR B which is expressed both in seedlings and adult plants and sustains light-dependent chlorophyll biosynthesis in mature plants [PMID 7659751] [PMID 8624514]. Although a wealth of information has been accumulated on the functions and properties of the light-dependent PORA and PORB enzymes, the only functional information available at the time of this review concern PORC.
- 12α-hydroxy-3-oxocholan-24-oyl-CoA + NAD+ <=> 12α-hydroxy-3-oxochol-4-en-24-oyl-CoA + NADH + H+ (EC 1.3.1.114; BADEL4OXRED-RXN)
   enzyme: 3-dehydro-bile acid Delta(4,6)-reductase, encoded by AT5G39940
- 12α-hydroxy-3-oxochol-4,6-dien-24-oyl-CoA + NADH + H+ => 12α-hydroxy-3-oxochol-4-en-24-oyl-CoA + NAD+ (EC 1.3.1.114; BADEL6OXRED-RXN)
   enzyme: 3-dehydro-bile acid Delta(4,6)-reductase, encoded by AT5G39940
- 9,9'-di-cis-ζ-carotene + 2 electron-transfer quinone => prolycopene + 2 electron-transfer quinol (EC 1.3.5.6; RXN-12242)
   enzyme: carotene 7,8-desaturase, encoded by ZDS (AT3G04870.1)
- an enone + NADPH + H+ => a ketone + NADP+ (EC 1.3.1; RXN-12267)
   enzyme: enone reductase, encoded by VEP1 (AT4G24220); evidence: PMID 19166903, 20598327, 11917087. Note: VEP1 is a member of the short-chain dehydrogenase / reductase family of enzymes. A purified recombinant version of the protein can catalyze the stereo-specific reduction of progesterone [PMID 19166903], though this is not expected to be a substrate for the enzyme in vivo in Arabidopsis thaliana col plants. It can also act on several additional Δ-4,5-steroids that have a 3-oxo group, including androst-4-ene-3,17-dione, 21-acetyl cortexone, cortisone and canarigenone [PMID 19166903]. Furthermore, it is active against a number of smaller molecules including cyclohex-2-enone, but-1-en-3-one, and ethyl propenoate. This suggests that an activated carbon-carbon double bond is an important determinant of VEP1 substrate preference and that VPE1 may play a broader role as an enone reductase [PMID 20598327]. To date, the biological substrates of VEP1 are not known, though there is some speculation that VEP1 may participate in the formation of 5β-configured phytoecdysteroids because these compounds have been found in Arabidopsis [PMID 19166903]. Interestingly, mutants with defects in VEP1 expression have abnormal leaf venation patterns [PMID 11917087]. Based on gel filtration assays and native PAGE, VEP1 had an apparent molecular weight of 110 kD, suggesting that it forms a homodimer. However, this has not been confirmed experimentally [PMID 19166903].
- a 3-oxo-5-α-steroid + an oxidized electron acceptor => a 3-oxo-Δ4-steroid + a reduced electron acceptor (EC 1.3.99.5; RXN-13682)
   enzyme: 3-oxo-5alpha-steroid 4-dehydrogenase (acceptor), encoded by AT1G18180, AT1G73650
- 2 S-adenosyl-L-methionine + coproporphyrinogen III => protoporphyrinogen IX + 2 CO2 + 2 L-methionine + 2 5'-deoxyadenosine (EC 1.3.98.3; HEMN-RXN)
   enzyme: coproporphyrinogen dehydrogenase, encoded by AT5G63290
- geranylgeranyl pyrophosphate + 3 NADPH + 3 H+ => phytyl pyrophosphate + 3 NADP+ (EC 1.3.1.83; RXN-10625)
   enzyme: geranylgeranyl reductase, encoded by AT1G74470; evidence: PMID 9492312. Note: A cDNA containing the Arabidopsis thaliana At1g74470 gene was expressed in E. coli and shown to encode for a multifunctional enzyme with geranylgeranyl reductase activity. This enzyme catalyzes the reduction of prenylated geranylgeranyl-chlorophyll a to phytyl-chlorophyll a (chlorophyll a) involved specifically in chlorophyll a biosynthesis (from chlorophyllide a₂) II, as well as free geranylgeranyl pyrophosphate to phytyl pyrophosphate, a compound which is evenly distributed to the different subplastidial pathways of prenyllipids (3,8-divinyl-chlorophyllide a biosynthesis (from uroporphyrinogen-III) I (aerobic, light-dependent),phylloquinol biosynthesis,vitamin E biosynthesis (tocopherols)). The enzyme requires reducing agents for activity [PMID 9492312]. It has been postulated that, due to its weak hydrophobicity, this enzyme might easily partition between the thylakoid and the plastid envelope membranes and can thus be recruited for either the chlorophyll or the prenylquinone pathways.
